SEED subsystem: Fosfomycin resistance

Fosfomycin resistance protein FosA
Fosfomycin resistance protein FosB
Fosfomycin resistance protein FosX

FosA catalyzes the addition of glutathione to C1 of the oxirane.
FosB catalyzes the addition of L-cysteine to C1 of the oxirane.
FosX catalyzes the Mn(II)-dependent addition of water to C1 of the oxirane.

Literature:
Fosfomycin resistance proteins: a nexus of glutathione transferases and epoxide hydrolases in a metalloenzyme superfamily. Rigsby RE Methods in enzymology 2005, PMID 16399398
Mechanistic diversity of fosfomycin resistance in pathogenic microorganisms. Fillgrove KL Journal of the American Chemical Society 2003 Dec 24, PMID 14677948